Organism: Klebsiella variicola (strain 342) (Klebsiella pneumoniae)

Member: Glutarate 2-hydroxylase, gene glaH (KPK_4474), UniProt B5Y1D2, EC 1.14.11.64
  glutarate + 2-oxoglutarate + O2 => (S)-2-hydroxyglutarate + succinate + CO2 [RHEA:13821]
  Cofactors: Fe(2+)
  Evidence for the pathway: by sequence model

Pathway: Amino-acid degradation in Klebsiella variicola (strain 342) (Klebsiella pneumoniae).
